Organism: Escherichia coli O6:K15:H31 (strain 536 / UPEC)

Sub-pathway: AMP from ADP
Step 1 of 1: Adenylate kinase, gene adk (ECP_0535), UniProt Q0TKG7, EC 2.7.4.3
  AMP + ATP = 2 ADP [RHEA:12973]
  Location: Cytoplasm
  Evidence for the pathway: by sequence model

Sub-pathway: AMP from adenine
Step 1 of 1: Adenine phosphoribosyltransferase, gene apt (ECP_0530), UniProt Q0TKH2, EC 2.4.2.7
  AMP + diphosphate = 5-phospho-alpha-D-ribose 1-diphosphate + adenine [RHEA:16609]
  Location: Cytoplasm
  Evidence for the pathway: by sequence model

Pathway: AMP biosynthesis via salvage pathway (purine metabolism) in Escherichia coli O6:K15:H31 (strain 536 / UPEC).
